Type: protein
Organism: Homo sapiens

Curated causal relations that act on it:
1. PRKACA (cAMP-dependent protein kinase catalytic subunit alpha) up-regulates [this protein] by phosphorylation at Ser209 (VLKGKKLsLPA).
  Evidence (PMID 14517323; Homo sapiens): We conclude that pka phosphorylation of serine 209 is required for the retrograde transport of the kdel receptor from the golgi complex to the er from which the retrieval of proteins bearing the kdel signal depends.

Regulated entity: KDELR1
Identifier: P24390
Protein name: ER lumen protein-retaining receptor 1